# galanin(3-29) (pig)
Type: peptide

Targets:
1. GAL1 receptor [GALR1] (agonist; pKi 5.0-6.0; human; PMID 9880084, 7524088)
2. GAL1 receptor [GALR1] (agonist; pIC50 6.0; human; PMID 9685625)
3. GAL1 receptor [Galr1] (agonist; pKi 6.0; rat; PMID 9305929, 9722565, 8750821, 8562318)
4. GAL2 receptor [GALR2] (agonist; pKi 6.0; human; PMID 9880084)
5. GAL2 receptor [Galr2] (agonist; pKi 6.0; rat; PMID 9305929, 9722565)
6. GAL2 receptor [Galr2] (agonist; pEC50 6.0; rat; PMID 9305929)
7. GAL2 receptor [GALR2] (agonist; pEC50 6.0; human; PMID 9880084)
8. GAL2 receptor [GALR2] (agonist; pIC50 6.0; human; PMID 9427506, 9685625)
9. GAL3 receptor [GALR3] (agonist; pKi 6.0; human; PMID 9722565, 9880084)
10. GAL3 receptor [Galr3] (agonist; pKi 6.0; rat; PMID 9722565)